NPC and CF converge on multiple intracellular trafficking pathways
Molecular Pathways for Intracellular Cholesterol Accumulation: Common Pathogenic Mechanisms in Niemann-Pick Disease Type C and Cystic Fibrosis. Nicholas L. Cianciola, et al. Arch Biochem Biophys. ;515(1-2):54-63. PMC3192251, F2

NPC and CF converge on multiple intracellular trafficking pathways. CFTR, NPC1, and NPC2 exit the ER via COPII vesicles (1), and are delivered to final destinations by transport vesicles derived from TGN (2). Internalized CFTR is sorted back to the plasma membrane from recycling endosomes (RE) (3). The CFTR misfolding mutation Δ508 cannot exit the ER and undergoes retrotranslocation to the cytosol (4) where it is degraded by the ubiquitin-proteasome pathway (5). Polyubiquitin chains link overexpressed CFTR Δ508 to minus-end directed MT dynein-dynactin motors (6) to facilitate formation of pericentriolar aggresomes. Aggresomes are engulfed by LC3-positive (green circles) autophagosomes (7) which then fuse with endosomes en route to Ly where its contents are degraded (8). NPC1 and NPC2 act synergistically to mobilize free cholesterol from LE generating a pool of free cholesterol (yellow hexagons) available for delivery to membranes throughout the cell (9). NPC1 and NPC2 also have independent roles, regulating LE-Ly fusion (10) and Ly reformation (11), respectively. LE motility and positioning is normally controlled by the net balance of vectorial movements toward opposite ends of MTs (12). LEs accumulate at MT minus ends leading to formation of abnormal LSOs in NPC and some forms of CF (13).

Candidate Homo sapiens genes, from OCR of the figure and alias matching: CFTR, NPC1, NPC2
